EC 1.14.13.52: isoflavone 3'-hydroxylase (BRENDA)
Reaction: formononetin + NADPH + H+ + O2 = Calycosin + NADP+ + H2O
Class: Oxidoreductases > Acting on paired donors, with incorporation or reduction of molecular oxygen > With NADH or NADPH as one donor, and incorporation of one atom of oxygen into the other donor
Synonyms: I3'H, isoflavone 3'-hydroxylase, isoflavone 3'-monooxygenase, MtCYP81E9, Mtl3'H